Regulog: MdxR - Listeriaceae
Species: Listeriaceae
Database: RegPrecise 3
Biological process: Maltodextrin utilization; Maltose utilization
Effector: Maltose
Regulator family: LacI
Regulator type: Transcription factor
Regulation mode: repressor
Genomes: Listeria monocytogenes EGD-e (6 genes); Listeria innocua Clip11262 (6 genes); Listeria welshimeri serovar 6b str. SLCC5334 (6 genes); Listeria seeligeri serovar 1/2b str. SLCC3954 (6 genes)
Most common sites: TCTTGTTACCGTTAACGAGC, TGTTGTTATCGGTAACATGT

Regulated gene orthologs, most conserved first:
- mdxD (Intracellular maltogenic amylase): 4 of 4 genomes (lmo2126, lin2231, lwe2146, lse_2115)
- mdxE (Maltose/Maltodextrin ABC transporter, substrate binding periplasmic protein): 4 of 4 genomes (lmo2125, lin2230, lwe2145, lse_2114)
- mdxF (Maltose/Maltodextrin ABC transporter, permease protein): 4 of 4 genomes (lmo2124, lin2229, lwe2144, lse_2113)
- mdxG (Maltose/Maltodextrin ABC transporter, permease protein): 4 of 4 genomes (lmo2123, lin2228, lwe2143, lse_2112)
- malA (Putative maltodextrin utilization protein): 4 of 4 genomes (lmo2122, lin2227, lwe2142, lse_2111)
- malK (Maltose phosphorylase (EC 2.4.1.8)): 4 of 4 genomes (lmo2121, lin2226, lwe2141, lse_2110)
